ZNF680 (Homo sapiens): relations recorded in Comparative Toxicogenomics Database

ZNF680 is affected by 2,3,7,8-tetrachlorodibenzodioxine [PMID 17101203, 29704546]; Aflatoxin B2 alpha [PMID 30157460]; CH-223191 [PMID 29704546]; N(alpha)-methyl-L-tryptophan [PMID 31054353]; aflatoxin M1 [PMID 30928695]; benzo[a]pyrene [PMID 27901495, 30157460]; benzo[a]pyrene diol epoxide I [PMID 20382639]; benzo[e]pyrene [PMID 30157460]; cadmium atom [PMID 35301059]; cyclosporin A [PMID 20106945]; dicrotophos [PMID 28302478]; doxorubicin [PMID 29803840]; ethyl methanesulfonate [PMID 23649840]; formaldehyde [PMID 20655997]; leflunomide [PMID 28988120]; methapyrilene [PMID 30157460]; paracetamol [PMID 22230336]; perfluorooctane-1-sulfonic acid [PMID 27153767]; sodium dodecyl sulfate [PMID 31734321]; sunitinib [PMID 31533062]; temozolomide [PMID 31758290].